Pathway figure: Routes for in vivo glyceraldehyde-derived advanced glycation end-products synthesis
Paper: Involvement of the TAGE-RAGE system in non-alcoholic steatohepatitis: Novel treatment strategies. Masayoshi Takeuchi, et al. World J Hepatol. 2014 Dec 27;6(12):880-893. PMC4269907, F2
Possible Homo sapiens genes, matched automatically to the figure's text: AR, SARDH, SDHB, SORD, SDS, GAPDH, GAPDHP44

Caption: Routes for in vivo glyceraldehyde-derived advanced glycation end-products synthesis. The glycolytic intermediate glyceraldehyde 3-phosphate (G3P) is usually catabolized (glycolysis) by the enzyme glyceraldehyde 3-phosphate dehydrogenase (GAPDH). However, reductions in GAPDH activity lead to the intracellular accumulation of G3P. As a result, G3P metabolism starts to occur via an alternative pathway, leading to a rise in the concentration of glyceraldehyde, which promotes the synthesis of TAGE. Fructokinase phosphorylates fructose to fructose 1-phosphate, which is then broken down into dihydroxyacetone phosphate and glyceraldehyde by aldolase B (fructolysis). The resultant glyceraldehyde is transported (or leaks passively) across the cell membrane. Glyceraldehyde promotes the formation of TAGE both intracellularly and extracellularly. AGEs: Advanced glycation end-products; TAGE: Toxic AGEs (glyceraldehyde-derived AGEs); HFCS: High-fructose corn syrup; AR: Aldose reductase; SDH: Sorbitol dehydrogenase; FK: Fructokinase; G6P: Glucose 6-phosphate; F6P: Fructose 6-phosphate; F1,6DP: Fructose 1,6-diphosphate; F1P: Fructose 1-phosphate; P-NH2: Free amino residue.
